Blood group B type 2
KEGG glycan G00604
Also called: (Gal)2 (GlcNAc)1 (LFuc)1

[Properties]
* Mass: 691.6
* Composition: (Gal)2 (GlcNAc)1 (LFuc)1

[Classification]
* Blood groups and carbohydrate antigens [br08110.html] > ABO blood group
* Glycan epitopes [br08111.html]

[Cross-references]
* CCSD
* :
* 2561
* 8554
* 8808
* 9755
* 13475
* 15534
* 22778
* 26888
* 32806
* 42864
* 43453
* 44380
* 45882
* 46062
* 48150
* 48508
* GlyTouCan:
* G25651TK
* JCGGDB:
* JCGG-STR008105
